Regulon: ArgR regulon
Organism: Tolumonas auensis DSM 9187
Source: RegPrecise 3
Regulator type: Transcription factor
Regulation mode: repressor (activator)
Size: 10 genes in 6 operons
Method: comparative genomics reconstruction; positions are relative to the first gene's start codon
Biological process: Arginine degradation; Arginine biosynthesis
Effector: Arginine
Regulator family: ArgR
Regulator locus tag: Tola_2550
Regulog: ArgR - Psychromonadaceae/Aeromonadales

Regulated operons:
Operon argA
  Site: AATACATAAAAAATCAAA at -98 (score 4.4)
  argA (Tola_2150): N-acetylglutamate synthase (EC 2.3.1.1)
Operon argE
  Sites: AGTTAATATTTATGCATT at -72 (score 4.6); ATTGCATTTCTATTATTT at -51 (score 4.2)
  argE (Tola_0093): Acetylornithine deacetylase (EC 3.5.1.16)
Operon argR
  Site: TTTGAATATCAATTTTTA at -90 (score 4)
  argR (Tola_2550): Arginine metabolism transcriptional regulator ArgR
Operon argC-argB-argF-argH
  Sites: AAATAATAGAAATGCAAT at -210 (score 3.9); AATGCATAAATATTAACT at -189 (score 4.8); TATGAATTAATCTGAATT at -37 (score 4.1)
  argC (Tola_0094): N-acetyl-gamma-glutamyl-phosphate reductase (EC 1.2.1.38)
  argB (Tola_0095): Acetylglutamate kinase (EC 2.7.2.8)
  argF (Tola_0096): Ornithine carbamoyltransferase (EC 2.1.3.3)
  argH (Tola_0097): Argininosuccinate lyase (EC 4.3.2.1) / N-acetylglutamate synthase (EC 2.3.1.1)
Operon argG
  Site: TATGCATAAATATGCATG at -265 (score 4.5)
  argG (Tola_1484): Argininosuccinate synthase (EC 6.3.4.5)
Operon carA-carB
  Sites: AGTGATATTTTATGCTTA at -225 (score 3.6); TATGCATTATTTTTCATT at -204 (score 4.8)
  carA (Tola_1026): Carbamoyl-phosphate synthase small chain (EC 6.3.5.5)
  carB (Tola_1027): Carbamoyl-phosphate synthase large chain (EC 6.3.5.5)
